NAD salvage pathway III

Organism: Mus musculus
Source: MouseCyc (gene list; steps from MetaCyc)

Identifier: PWY3O-4106
Synonyms: nicotinamide riboside salvage pathway; nicotinamide adenine dinucleotide salvage
Pathway class: NAD Biosynthesis
Part of: superpathway of NAD biosynthesis in eukaryotes
Linked pathways: 1-(β-D ribofuranosyl)nicotinamide -> NAD salvage pathway III (to nicotinamide riboside)
Expected taxonomic range: Metazoa; Fungi; Bacteria
References: PMID 15137942, 12648681, 14724176

Summary (from the reference record of this pathway):
General Background

Nicotinamide adenine dinucleotide (NAD) and its phosphorylated derivative, nicotinamide adenine dinucleotide phosphate (NADP) are two of the most important coenzymes in redox reactions in the cell. Generally, NAD is involved in catabolic reactions, while NADP is involved in anabolic reactions. Because of the positive charge on the nitrogen atom in the nicotinamide ring, the oxidized forms of these compounds are often depicted as NAD+ and NADP+, respectively.

Most oxidation reactions in cells are accomplished by the removal of hydrogen atoms. In reactions where NAD or NADP participate, two hydrogen atoms are typically removed from the substrate. During the reduction of NAD+ (or NADP+) the molecule acquires two electrons and one proton, while the second proton is released into the medium. Thus a typical reaction involving NAD is in the form:

NAD+ + 2H -> NADH + H+

Additional roles for NAD in the cell have been suggested, including involvement in transcriptional regulation, longevity, and age-associated diseases. In yeast, it has been shown that NAD affects longevity and transcriptional silencing through the regulation of the Sir2p family of NAD-dependent deacetylases [PMID 12648681, 14724176].

NAD is synthesised via two major pathways in both prokaryotic and eukaryotic systems; the de novo pathway, and the salvage pathway. In the prokaryotic de novo pathway, the nicotinate moiety of NAD is synthesized from aspartate (see NAD biosynthesis I (from aspartate), while in eukaryotes the de novo pathway starts with tryptophan (NAD biosynthesis II (from tryptophan)).

About This Pathway

In addition to de novo synthesis of NAD (NAD biosynthesis II (from tryptophan)) and regeneration from nicotinamide degradation products and extracellular nicotinate (NAD salvage pathway I), yeast posseses an additional route for synthesizing NAD, called the nicotinamide riboside salvage pathway [PMID 15137942]. In this pathway 1-(β-D ribofuranosyl)nicotinamide is converted to β-nicotinamide D-ribonucleotide and subsequently to NAD+, in reactions catalyzed by the enzymes nicotinamide riboside kinase and nicotinamide mononucleotide adenylyltransferase [PMID 15137942].

Bacteria that lack the enzymes for de novo NAD biosynthesis are able to convert extracellular NAD to less polar degradation products, which are then imported into the cell and processed back to NAD via 1-(β-D ribofuranosyl)nicotinamide (see NAD salvage pathway II) [PMID 15137942]. However, the genes that those bacteria utilize to convert the extracellular NAD into 1-(β-D ribofuranosyl)nicotinamide have not been identified in fungi or animals, which may have only the later part of the pathway, as described here [PMID 15137942].

Steps:
1. 1-(β-D ribofuranosyl)nicotinamide + ATP => H+ + β-nicotinamide D-ribonucleotide + ADP (EC 2.7.1.22; RIBOSYLNICOTINAMIDE-KINASE-RXN)
2. H+ + β-nicotinamide D-ribonucleotide + ATP => NAD+ + diphosphate (EC 2.7.7.1; 2.7.7.1-RXN)

Genes (4): Nmnat2, Nmnat1, Nmnat3, Nmrk2
